Aym1 (MGI:MGI:1891321)
GO-CAM causal activity model. Organism: Mus musculus.

Annotated activities:
- Aym1 acts causally upstream of or within positive regulation of transcription by RNA polymerase II [direct assay: PMID 15531368]
- Aym1 has no recorded molecular function [no data found: GO_REF:0000015]
Other statements:
- Aym1 (located in female germ cell nucleus (part of germ cell of ovary; part of oocyte)) [direct assay: PMID 15531368]
- Aym1 (located in female germ cell nucleus (part of oocyte; part of ovary)) [direct assay: PMID 15531368]
- Aym1 (located in male germ cell nucleus (part of primary spermatocyte; part of testis)) [direct assay: PMID 15531368]
- Aym1 (located in male germ cell nucleus (part of secondary spermatocyte; part of testis)) [direct assay: PMID 15531368]
- Aym1 (located in male germ cell nucleus (part of testis; part of spermatogonium)) [direct assay: PMID 15531368]